pentalenolactone biosynthesis

Organisms with evidence: Streptomyces exfoliatus, Streptomyces avermitilis, Streptomyces arenae
Source: MetaCyc
The source copy stores no step order; order and directions below are inferred from shared metabolites.

Identifier: PWY-6915
Pathway class: Antibiotic Biosynthesis
Expected taxonomic range: Streptomyces

Steps:
1. (2E,6E)-farnesyl diphosphate => pentalenene + diphosphate (EC 4.2.3.7; PENTALENENE-SYNTHASE-RXN)
   enzyme: pentalenene synthase [Streptomyces exfoliatus], encoded by ptlA (Q55012); cofactors: Mg2+
   enzyme: pentalenene synthase [Streptomyces avermitilis], encoded by ptlA (SAV_2998)
2. pentalenene + 2 reduced ferredoxin [iron-sulfur] cluster + oxygen + 2 H+ => pentalen-13-ol + 2 oxidized ferredoxin [iron-sulfur] cluster + H2O (RXN-12649)
   enzyme: pentalenene oxygenase [Streptomyces avermitilis], encoded by ptlI (SAV_2999)
   enzyme: pentalenene oxygenase [Streptomyces arenae], encoded by pntI (E3VWJ1)
3. pentalen-13-ol + 2 reduced ferredoxin [iron-sulfur] cluster + 2 H+ + oxygen => pentalen-13-al + 2 oxidized ferredoxin [iron-sulfur] cluster + 2 H2O (RXN-12650)
   enzyme: pentalen-13-ol oxygenase [Streptomyces avermitilis], encoded by ptlI (SAV_2999)
   enzyme: pantalen-13-ol oxygenase [Streptomyces arenae], encoded by pntI (E3VWJ1)
4. pentalen-13-al + 2 reduced ferredoxin [iron-sulfur] cluster + oxygen + H+ => 1-deoxypentalenate + 2 oxidized ferredoxin [iron-sulfur] cluster + H2O (EC 1.14.15.-; RXN-12652)
   enzyme: pantalen-13-al oxygenase [Streptomyces arenae], encoded by pntI (E3VWJ1)
   enzyme: pentalen-13-al oxygenase [Streptomyces avermitilis], encoded by ptlI (SAV_2999)
5. 1-deoxypentalenate + 2-oxoglutarate + oxygen => 1-deoxy-11β-hydroxypentalenate + succinate + CO2 (EC 1.14.11.35; RXN-12651)
   enzyme: 1-deoxypentalenate 11-hydroxylase [Streptomyces exfoliatus], encoded by pntH (E3VWI4)
   enzyme: 1-deoxypentalenate 11-hydroxylase [Streptomyces avermitilis], encoded by ptlH (SAV_2991); cofactors: Fe2+
6. 1-deoxy-11β-hydroxypentalenate + NAD+ => 1-deoxy-11-oxopentalenate + NADH + H+ (EC 1.1.1.340; RXN-12658)
   enzyme: 11β-hydroxy-1-deoxypentalante dehydrogenase [Streptomyces exfoliatus], encoded by penF (E3VWK2)
   enzyme: 11β-hydroxy-1-deoxypentalante dehydrogenase [Streptomyces avermitilis], encoded by ptlF (SAV_2993)
7. 1-deoxy-11-oxopentalenate + oxygen + NADPH + H+ => pentalenolactone D + H2O + NADP+ (EC 1.14.13.170; RXN-12654)
   enzyme: 1-deoxy-11-oxopentalenate oxygenase [Streptomyces exfoliatus], encoded by penE (E3VWK3)
8. pentalenolactone D + oxygen + 2-oxoglutarate => pentalenolactone E + succinate + CO2 + H2O (RXN-12660)
   enzyme: pentalenolactone D dioxygenase [Streptomyces exfoliatus], encoded by penD (E3VWK4)
9. pentalenolactone E + oxygen + 2-oxoglutarate => pentalenolactone F + succinate + CO2 (EC 1.14.11.-; RXN-12655)
   enzyme: pentalenolactone E dioxygenase [Streptomyces exfoliatus], encoded by penD (E3VWK4)
10. pentalenolactone F + oxygen + 2 reduced ferredoxin [iron-sulfur] cluster + 2 H+ => pentalenolactone + 2 H2O + 2 oxidized ferredoxin [iron-sulfur] cluster (EC 1.14.19.8; RXN-12653)
   enzyme: pentalenolactone synthase [Streptomyces exfoliatus], encoded by penM (E3VWJ9)

Genes (10): ptlA, ptlI, pntI, pntH, ptlH, penF, ptlF, penE, penD, penM
